Koduru2022 - Lactobacillus plantarum ATCC8014 (BioModels MODEL2210190006): Butanoate metabolism
Organism: Lactiplantibacillus plantarum
15 reactions and 17 genes.

reaction | equation | compartment | EC | gene rule | PMID
2MPALDH: 2-methylpropanal dehydrogenase (acid forming) | 2-methylpropanal + H2O + NAD+ ⇌ 2-methylpropanoic acid + 2 H+ + NADH | cytoplasm | 1.1.1.1 | - | -
2MPDH: 2-methylpropanol dehydrogenase | 2-methylpropanal + H+ + NADH ⇌ 2-methylpropanol + NAD+ | cytoplasm | 1.1.1.1 | - | -
ALCD3MB: 3-methylbutanol dehydrogenase | 3-methylbutanal + H+ + NADH ⇌ 3-methylbutanol + NAD+ | cytoplasm | 1.1.1.1 | COBRAProtein6 or COBRAProtein7 or COBRAProtein8 or COBRAProtein9 or COBRAProtein10 or COBRAProtein11 | -
ACHBS: 2-aceto-2-hydroxybutanoate synthase | 2-Oxobutanoate + H+ + Pyruvate → (S)-2-Aceto-2-hydroxybutanoate + CO2 | cytoplasm | 2.2.1.6 | COBRAProtein34 | -
ACKILE: 2 methylbutanoyl p acyl kinase | 2 methylbutanoyl p + ADP → 2-methyl butanoic acid + ATP | cytoplasm | 2.7.2.1 | COBRAProtein35 | -
2MBALDH: 2-methylbutanal dehydrogenase (acid forming) | 2-Methylbutanal + H2O + NAD+ ⇌ 2-methyl butanoic acid + 2 H+ + NADH | cytoplasm | 1.1.1.1 | - | -
ACKLEU: isovaleryl p acyl kinase | ADP + isovaleryl_phosphate → 3-methylbutanoic acid + ATP | cytoplasm | 2.7.2.1 | COBRAProtein36 or COBRAProtein35 | -
ACKVAL: isobutyryl p acyl kinase | ADP + isobutyryl_phosphate → 2-methylpropanoic acid + ATP | cytoplasm | 2.7.2.1 | COBRAProtein36 or COBRAProtein35 | -
ACLDC: acetolactate decarboxylase | (S)-2-Acetolactate + H+ → (R)-Acetoin + CO2 | cytoplasm | 4.1.1.5 | COBRAProtein38 | -
ACNDHE1B: acetoin dehydrogenase complex, E1 component, beta subunit | (R)-Acetoin + CoA + NAD+ → Acetaldehyde + Acetyl-CoA + H+ + NADH | cytoplasm | 2.3.1.190 | COBRAProtein43 and COBRAProtein42 and COBRAProtein41 | -
BTDD-RR: (R,R)-butanediol dehydrogenase | (R,R)-2,3-Butanediol + NAD+ ⇌ (R)-Acetoin + H+ + NADH | cytoplasm | 1.1.1.4 | COBRAProtein127 | -
ACTD: acetoin dehydrogenase | (R)-Acetoin + NAD+ ⇌ Diacetyl + H+ + NADH | cytoplasm | 1.1.1.303 | COBRAProtein759 or COBRAProtein650 | -
ALCD2MB: alcohol dehydrogenase (2-Methylbutanol) | 2-methylbutanol + NAD+ ⇌ 2-Methylbutanal + H+ + NADH | cytoplasm | 1.1.1.1 | COBRAProtein6 or COBRAProtein7 or COBRAProtein8 or COBRAProtein9 or COBRAProtein10 or COBRAProtein11 or COBRAProtein22 | -
ALOX: oxidative decarboxylation of acetolacate (chemical) | (S)-2-Acetolactate + H+ + 0.5 O2 → CO2 + Diacetyl + H2O | cytoplasm | - | - | -
BUTALD: butyraldehyde:NAD+ oxidoreductase (CoA-acetylating) | Butanoyl-CoA + H+ + NADH ⇌ Butanal + CoA + NAD+ | cytoplasm | 1.2.1.10 | COBRAProtein22 | -

Genes: COBRAProtein6, COBRAProtein7, COBRAProtein8, COBRAProtein9, COBRAProtein10, COBRAProtein11, COBRAProtein34, COBRAProtein35, COBRAProtein36, COBRAProtein38, COBRAProtein43, COBRAProtein42, COBRAProtein41, COBRAProtein22, COBRAProtein127, COBRAProtein759, COBRAProtein650